Organism: Homo sapiens
Source: KEGG-PC, pathway

Members (23):
AARS2, CARS2, DARS1, EARS2, FARSA, GARS1, H0UI22, HARS2, KARS1, LARS2, MARS1, MTFMT, NARS1, PARS2, PSTK, Q0VGA5, Q7L4K8, QARS1, SEPSECS, TARS2, VARS1, WARS2, YARS2

Category: Aminoacyl-tRNA biosynthesis